Reaction: AH2 + (R)-6-hydroxynicotine = A + 3-(1-methylpyrrolidin-2-yl)pyridine + H2O
Not balanced or not checked.
Compounds:
- AH2 (MNXM1102421; seedM:cpd11610)
- (R)-6-hydroxynicotine (MNXM2303; chebi:58413), C10H15N2O, charge 1, SMILES C[NH+]1CCC[C@@H]1C1=CN=C(O)C=C1
- A (MNXM35; chebi:13193), H4*, charge 0, SMILES [H][*]([H])([H])[H]
- 3-(1-methylpyrrolidin-2-yl)pyridine (MNXM727559; chebi:138000), C10H14N2, charge 0, SMILES CN1CCCC1C1=CN=CC=C1
- H2O (WATER; mnx:WATER), H2O, charge 0, SMILES [H]O[H]

The same reaction in each source database:
- ModelSEED: H2O + A + (R,S)-Nicotine = (R)-6-Hydroxynicotine + AH2

Names: R07946; nicotine 6-hydroxylase
EC numbers: 1.5.99.4 (nicotine 6-hydroxylase)
Source identifiers: ModelSEED rxn07736
MetaNetX MNXR135648
